Innate immunity to dengue virus infection and subversion of antiviral responses
Innate immunity to dengue virus infection and subversion of antiviral responses. Angela M. Green, et al. J Mol Biol. ;426(6):1148-1160. PMC4174300, F3

DENV manipulates host cellular processes and innate immune responses within infected cells by A) manipulating the unfolded protein response (UPR) to counter cellular stress and delay apoptosis. B) To offset ER stress and access fatty acid metabolism networks, DENV also initiates autophagy, which has shown to be necessary for production of infectious virions. C) The DENV non-structural protein NS4B and subgenomic sfRNA interfere with the RNAi pathway by inhibiting the RNAse Dicer. D) During heterotypic secondary DENV infection, subneutralizing antibodies can enable viral uptake through FcγR and down-regulate signaling cascades initiated via the pattern recognition receptors TLR3 and MDA5/RIG-I, thus reducing the antiviral state of the cell. E) The DENV NS2B/3 protein cleaves human STING/MITA, interfering with the signaling pathway leading to induction of IFNα/β.

Automatic matches of the figure's words to Homo sapiens gene names (unchecked): MAVS, TLR3, TRAF3, TRAF6, IRF3, 107966124
